Possible Homo sapiens genes, matched automatically to the figure's text: EGFR, AREG, MSC, FAP

Caption: A schematic representation of AREG’s role in ESCC-MSC interactions. AREG secretion from ESCC cells, enhanced through direct contact with MSCs, promotes cell survival and migration via the EGFR-Erk/p38 MAPK signaling pathway. AREG also enhances the migration of MSCs and their differentiation into CAFs
Paper: AREG Upregulation in Cancer Cells via Direct Interaction with Cancer-Associated Fibroblasts Promotes Esophageal Squamous Cell Carcinoma Progression Through EGFR-Erk/p38 MAPK Signaling. Takashi Nakanishi, et al. Cells. 2024 Oct;13(20). PMC11506648, F6
Pathway figure: AREG’s role in ESCC-MSC interactions
